Organism: Mycobacterium flavescens PYR-GCK
Source: RegPrecise 3
Regulator type: Transcription factor
Size: 1 genes in 1 operons
Method: comparative genomics reconstruction; positions are relative to the first gene's start codon

Regulated operons:
Operon COG2364
  Site: GAGGCCAGTAT-(4)-AGACTGGCTAT-(7)-CAAGCCACTTC at -10 (score 14.3)
  COG2364 (Mflv_4274): putative integral membrane protein

Regulon: PdxR3 regulon
Biological process: Pyridoxine/pyridoxal homeostasis
Regulator family: GntR/MocR
Regulator locus tag: Mflv_4275
Regulog: PdxR3 - Mycobacteriaceae
